Caption: Biosynthetic pathway of benzylpenicillin in P. chrysogenum, indicating the subcellular location of the different enzymes and intermediates. A vacuole is shown in pink color, and the PenV transporter in the vacuole membrane is highlighted in a black ellipse. A peroxisome is shown in green color, and the transporters PaaT and PenM are indicated in red and green ellipses, respectively.
Paper: Vacuolal and Peroxisomal Calcium Ion Transporters in Yeasts and Fungi: Key Role in the Translocation of Intermediates in the Biosynthesis of Fungal Metabolites. Juan F. Martín. Genes (Basel). 2022 Aug;13(8):1450. PMC9407949, F1
Pathway figure: Vacuolal and Peroxisomal Calcium Ion Transporters in Yeasts and Fungi: Key Role in the Translocation of Intermediates in the Biosynthesis of Fungal Metabolites
